MNXR202831: reaction in the MetaNetX namespace

Reaction: astellifadiene + diphosphate = (2E,6E,10E,14E)-geranylfarnesyl diphosphate
Mass and charge balanced.
Compounds:
- astellifadiene (MNXM1129330; chebi:172939), C25H40, charge 0, SMILES C=C(C)[C@H]1CC[C@@]2(C)CC[C@]3(C)C[C@@H]4C[C@](C)(C/C=C\3[C@H]12)CC[C@@H]4C
- diphosphate (MNXM11; chebi:33019), HO7P2, charge -3, SMILES [H]OP(=O)([O-])OP(=O)([O-])[O-]
- (2E,6E,10E,14E)-geranylfarnesyl diphosphate (MNXM732668; chebi:57907), C25H41O7P2, charge -3, SMILES CC(C)=CCC/C(C)=C/CC/C(C)=C/CC/C(C)=C/CC/C(C)=C/COP(=O)([O-])OP(=O)([O-])[O-]

The same reaction in each source database:
- Rhea 78399: (2E,6E,10E,14E)-geranylfarnesyl diphosphate = astellifadiene + diphosphate
